# desacetoxyvindoline,2-oxoglutarate:oxygen oxidoreductase (4b-hydroxylating)
KEGG reaction R05857

## Equation
Desacetoxyvindoline + 2-Oxoglutarate + Oxygen <=> Deacetylvindoline + Succinate + CO2

## Compounds
* Oxygen (C00007, O2)
* CO2 (C00011, CO2)
* 2-Oxoglutarate (C00026, C5H6O5)
* Succinate (C00042, C4H6O4)
* Deacetylvindoline (C01091, C23H30N2O5)
* Desacetoxyvindoline (C02673, C23H30N2O4)

## Substrate-product pairs
* Deacetylvindoline / Desacetoxyvindoline (RC01480)

## Pathways
* Indole alkaloid biosynthesis (map00901)
* Metabolic pathways (map01100)
* Biosynthesis of secondary metabolites (map01110)

## Modules
* Vinblastine biosynthesis, geissoschizine => vinblastine (M00965)

## Enzymes
* deacetoxyvindoline 4-hydroxylase (EC 1.14.11.20)

## Orthologs
* deacetoxyvindoline 4-hydroxylase (D4H, K12697)

## Cross-references
* RHEA: 18976
